# isoflavone 3'-O-methyltransferase
EC 2.1.1.398
Also called: PlOMT4; OMT4; 3'-OMT

## Reactions in KEGG
- S-Adenosyl-L-methionine + 3'-Hydroxyisoflavone <=> S-Adenosyl-L-homocysteine + 3'-Methoxyisoflavone (R13427)

## Orthologs
- isoflavone 3'-O-methyltransferase (OMT4, K27977)
